Reactions and enzymes of one metabolic pathway
- dimethylpropiothetin dethiomethylase (EC 4.4.1.3): S,S-dimethyl-beta-propiothetin = dimethyl sulfide + acrylate
   note: natural substrates
   ids: KEGG R02574; MetaCyc DIMETHYLPROPIOTHETIN-DETHIOMETHYLASE-RXN; BRENDA BR3442
Gene names in square brackets are Swiss-Prot proteins with that EC number.

Pathway: dimethylsulfoniopropanoate degradation I (cleavage) (MetaCyc pathway; reactions matched in BKMS-react)